EC 5.4.99.2: methylmalonyl-CoA mutase (BRENDA) (part 3 of 4)
Reaction: (R)-methylmalonyl-CoA = succinyl-CoA

Variants:
- enzyme depletion by RNA interference results in accumulation of methylmalonic acid. Enzyme deletion mutants display reduced propionate incorporation into macromolecules and produce increased amounts of methylmalonic acid in the culture medium. Lentiviral delivery of gene into fibroblasts derived from a patient with mut0 class methylmalonic acidemia can partially restore propionate flux; Caenorhabditis elegans [Chandler 2006]
- generation of N-terminal deletion mutant PH1306DELTAN; Pyrococcus horikoshii [Yabuta 2015]
- neither a species barrier to mitochondrial processing nor an apparent immune response to MUT limits the murine model as an experimental platform to test the efficacy of human gene therapy vectors for methylmalonic acidemia; Homo sapiens [Chandler 2012]
- E392A (site-directed mutagenesis, kcat is reduced 12fold compared to the wild-type enzyme. The mutant shows no detectable adenosylcobalamin homolysis upon binding of the physiological substrate); Homo sapiens [Makins 2013]
- E392D (site-directed mutagenesis, kcat is reduced 330fold compared to the wild-type enzyme. The mutant shows no detectable adenosylcobalamin homolysis upon binding of the physiological substrate); Homo sapiens [Makins 2013]
- E392Q (site-directed mutagenesis, kcat is reduced 16fold compared to the wild-type enzyme. The mutant shows no detectable adenosylcobalamin homolysis upon binding of the physiological substrate); Homo sapiens [Makins 2013]
- G623R (six missense mutations, producing the amino acid changes G94V, Y231N, R369H, G623R, H678R and G717V are detected in L-methylmalonyl-CoA mutase cDNA of patients suffering from the mut-form of methylmalonic acidemia resulting from defective adenosylcobalamin binding. The mutations increase the Km for adenosylcobalamin by 40fold to 900fold, while the values for maximal velocity varies from 0.2% to nearly 100% of that of the wild-type protein); Homo sapiens [Janata 1997]
- G717V (six missense mutations, producing the amino acid changes G94V, Y231N, R369H, G623R, H678R and G717V are detected in L-methylmalonyl-CoA mutase cDNA of patients suffering from the mut-form of methylmalonic acidemia resulting from defective adenosylcobalamin binding. The mutations increase the Km for adenosylcobalamin by 40fold to 900fold, while the values for maximal velocity varies from 0.2% to nearly 100% of that of the wild-type protein); Homo sapiens [Janata 1997]
- G94V (six missense mutations, producing the amino acid changes G94V, Y231N, R369H, G623R, H678R and G717V are detected in L-methylmalonyl-CoA mutase cDNA of patients suffering from the mut-form of methylmalonic acidemia resulting from defective adenosylcobalamin binding. The mutations increase the Km for adenosylcobalamin by 40fold to 900fold, while the values for maximal velocity varies from 0.2% to nearly 100% of that of the wild-type protein); Homo sapiens [Janata 1997]
- H224Q (lower turnover than wild-type enzyme); Propionibacterium freudenreichii subsp. shermanii [Thoma 2000]
- H244A (lower turnover than wild-type enzyme); Propionibacterium freudenreichii subsp. shermanii [Thoma 2000]
- H610A (weakened affinity to the cofactor and much lower turnover than wild-type enzyme); Propionibacterium freudenreichii subsp. shermanii [Vlasie 2002]
- H610N (weakened affinity to the cofactor and much lower turnover than wild-type enzyme); Propionibacterium freudenreichii subsp. shermanii [Vlasie 2002]
- H678R (six missense mutations, producing the amino acid changes G94V, Y231N, R369H, G623R, H678R and G717V are detected in L-methylmalonyl-CoA mutase cDNA of patients suffering from the mut-form of methylmalonic acidemia resulting from defective adenosylcobalamin binding. The mutations increase the Km for adenosylcobalamin by 40fold to 900fold, while the values for maximal velocity varies from 0.2% to nearly 100% of that of the wild-type protein); Homo sapiens [Janata 1997]
- L692P (naturally occuring mutation, from patient with methylmalonic acidemia (MMA)); Homo sapiens [Gotoh 2015]
- R108H (naturally occuring mutation, from patient with methylmalonic acidemia (MMA)); Homo sapiens [Gotoh 2015]
- R207Q (active site residue, mutation lowering kcat 10000-fold and increasing KM for methylmalonyl-CoA over 30fold); Propionibacterium freudenreichii subsp. shermanii [Vlasie 2004]
- R207Q/Y86F (double mutant designed to mimic active site of isobutyryl-CoA mutase); Propionibacterium freudenreichii subsp. shermanii [Vlasie 2004]
- R228Q (naturally occuring mutation, from patient with methylmalonic acidemia (MMA)); Homo sapiens [Gotoh 2015]
- R369H (naturally occuring mutation, from patient with methylmalonic acidemia (MMA)); Homo sapiens [Gotoh 2015]
- R369H (six missense mutations, producing the amino acid changes G94V, Y231N, R369H, G623R, H678R and G717V are detected in L-methylmalonyl-CoA mutase cDNA of patients suffering from the mut-form of methylmalonic acidemia resulting from defective adenosylcobalamin binding. The mutations increase the Km for adenosylcobalamin by 40fold to 900fold, while the values for maximal velocity varies from 0.2% to nearly 100% of that of the wild-type protein); Homo sapiens [Janata 1997]
- Y231N (six missense mutations, producing the amino acid changes G94V, Y231N, R369H, G623R, H678R and G717V are detected in L-methylmalonyl-CoA mutase cDNA of patients suffering from the mut-form of methylmalonic acidemia resulting from defective adenosylcobalamin binding. The mutations increase the Km for adenosylcobalamin by 40fold to 900fold, while the values for maximal velocity varies from 0.2% to nearly 100% of that of the wild-type protein); Homo sapiens [Janata 1997]
- Y243A (40000fold decrease in catalytic efficiency, twofold decrease of cob(II)alamin concentration under steady state turnover conditions, no loss of stereochemical preference for substrate); Propionibacterium freudenreichii subsp. shermanii [Padovani 2006a]
- Y89F (active site residue, mutation lowering kcat and increasing KM for methylmalonyl-CoA); Propionibacterium freudenreichii subsp. shermanii [Vlasie 2004]

Subunits:
- P-loop GTPase MeaB functions in GTP-dependent assembly of holomethyl-malonyl-CoA mutase and subsequent protection of radical intermediates during catalysis; Methylorubrum extorquens [Padovani 2006b]
- holomutase enzyme binds G-protein chaperone MeaB 15fold more tightly in presence of guanosine 5-(beta-gamma-imino)triphosphate than of GDP, the apomutase binds MeaB with similar affinity in presence of either nucleotide. a large structural rearrangement accompanies interaction between the proteins and buries between 4000 and 8600 A2 of surface area. The intrinsic low GTPase activity of MeaB is stimulated 100fold by binding to the mutase; Methylorubrum extorquens [Padovani 2006c]
- x * 63000, SDS-PAGE; Saccharopolyspora erythraea [Hunaiti 1984]
- x * 78000, SDS-PAGE and deduced from nucleotide sequence of gene mcmA, x * 64000, SDS-PAGE and deduced from nucleotide sequence of gene mcmB; Methylorubrum extorquens [Korotkova 2004]
- x * 80000, SDS-PAGE; Homo sapiens [Takahashi-Iniguez 2011]
- dimer (1 * 61000 + 1 * 66000, SDS-PAGE); Propionibacterium freudenreichii subsp. shermanii [Zagalak 1974, Retey 1982]
- dimer (1 * 67000 + 1 * 79000, SDS-PAGE); Propionibacterium freudenreichii subsp. shermanii [Francalanci 1986]
- dimer (1 * 69465, beta-subunit, + 1 * 80147, alpha-subunit, calculation from nucleotide sequence); Propionibacterium freudenreichii subsp. shermanii [Marsh 1989]
- dimer (2 * 72000, SDS-PAGE in presence of 2-mercaptoethanol); Homo sapiens [Kolhouse 1988]
- dimer (2 * 72000, SDS-PAGE of reduced enzyme); Homo sapiens [Kolhouse 1980]
- dimer (2 * 77500, SDS-PAGE); Homo sapiens [Fenton 1982]
- dimer (2 * 80000, non-denaturing PAGE, Sbm runs at 80000 Da monomer and 160000 Da dimer); Escherichia coli [Froese 2009]
- heterodimer; Mycobacterium tuberculosis [Savvi 2008]
- heterotetramer (2 * 17000 + 2 * 70000, SDS-PAGE); Metallosphaera sedula [Han 2012]
- heterotetramer (alpha2beta2, the large and small subunits assemble in equimolar ratios and form heterotetrameric complexes in the presence of AdoCbl); Pyrococcus horikoshii [Yabuta 2015]
- homodimer; Homo sapiens [Deodato 2006]
- homodimer (2 * 75000, SDS-PAGE); Euglena gracilis [Miyamoto 2010]
- homodimer (2 * 78250, calculated from amino acid sequence); Euglena gracilis [Miyamoto 2010]
- homodimer (alpha2, 2 * 80000, SDS-PAGE); Sinorhizobium meliloti [Miyamoto 2003]
- homodimer (x-ray crystallography); Homo sapiens [Froese 2010]
- monomer (1 * 80000, SDS-PAGE, Sbm runs at 80000 Da monomer and 160000 Da dimer); Escherichia coli [Froese 2009]

Molecular weight:
- 122000-124000 Da (gel filtration, calculation from sedimentation and diffusion data); Propionibacterium freudenreichii subsp. shermanii [Zagalak 1974, Retey 1982]
- 144000 Da (gel filtration); Homo sapiens [Kolhouse 1988]
- 145000 Da (gel filtration); Homo sapiens [Kolhouse 1980]
- 149000 Da (gel filtration); Euglena gracilis [Miyamoto 2010]
- 150000 Da (gel filtration); Oryctolagus cuniculus, Homo sapiens [Kolhouse 1977, Fenton 1982]
- 160000 Da (Sbm runs at 80000 Da monomer and 160000 Da dimer, non-denaturing PAGE); Escherichia coli [Froese 2009]
- 163000-165000 Da (sedimentation equilibrium analysis, gel filtration); Propionibacterium freudenreichii subsp. shermanii [Francalanci 1986]
- 165000 Da (determination from sedimentation data); Ovis aries [Retey 1982]
- 165000 Da (gel filtration); Sinorhizobium meliloti [Miyamoto 2003]
- 17000 Da (2 * 17000 + 2 * 70000, SDS-PAGE); Metallosphaera sedula [Han 2012]
- 61000 Da (1 * 61000 + 1 * 66000, SDS-PAGE); Propionibacterium freudenreichii subsp. shermanii [Zagalak 1974, Retey 1982]
- 63000 Da (x * 63000, SDS-PAGE); Saccharopolyspora erythraea [Hunaiti 1984]
- 64000 Da (x * 78000, SDS-PAGE and deduced from nucleotide sequence of gene mcmA, x * 64000, SDS-PAGE and deduced from nucleotide sequence of gene mcmB); Methylorubrum extorquens [Korotkova 2004]
- 66000 Da (1 * 61000 + 1 * 66000, SDS-PAGE); Propionibacterium freudenreichii subsp. shermanii [Zagalak 1974, Retey 1982]
- 67000 Da (1 * 67000 + 1 * 79000, SDS-PAGE); Propionibacterium freudenreichii subsp. shermanii [Francalanci 1986]
- 69465 Da (1 * 69465, beta-subunit, + 1 * 80147, alpha-subunit, calculation from nucleotide sequence); Propionibacterium freudenreichii subsp. shermanii [Marsh 1989]
- 70000 Da (2 * 17000 + 2 * 70000, SDS-PAGE); Metallosphaera sedula [Han 2012]
- 72000 Da (2 * 72000, SDS-PAGE in presence of 2-mercaptoethanol); Homo sapiens [Kolhouse 1988]
- 72000 Da (2 * 72000, SDS-PAGE of reduced enzyme); Homo sapiens [Kolhouse 1980]
- 75000 Da (2 * 75000, SDS-PAGE); Euglena gracilis [Miyamoto 2010]
- 77500 Da (2 * 77500, SDS-PAGE); Homo sapiens [Fenton 1982]
- 78000 Da (gel filtration); Escherichia coli [Froese 2009]
- 78000 Da (x * 78000, SDS-PAGE and deduced from nucleotide sequence of gene mcmA, x * 64000, SDS-PAGE and deduced from nucleotide sequence of gene mcmB); Methylorubrum extorquens [Korotkova 2004]
- 78250 Da (2 * 78250, calculated from amino acid sequence); Euglena gracilis [Miyamoto 2010]
- 79000 Da (1 * 67000 + 1 * 79000, SDS-PAGE); Propionibacterium freudenreichii subsp. shermanii [Francalanci 1986]
- 79000 Da (SDS-PAGE); Rattus norvegicus [Ballhausen 2009]
- 80000 Da (1 * 80000, SDS-PAGE, Sbm runs at 80000 Da monomer and 160000 Da dimer); Escherichia coli [Froese 2009]
- 80000 Da (2 * 80000, non-denaturing PAGE, Sbm runs at 80000 Da monomer and 160000 Da dimer); Escherichia coli [Froese 2009]
- 80000 Da (alpha2, 2 * 80000, SDS-PAGE); Sinorhizobium meliloti [Miyamoto 2003]
- 80000 Da (x * 80000, SDS-PAGE); Homo sapiens [Takahashi-Iniguez 2011]
- 80147 Da (1 * 69465, beta-subunit, + 1 * 80147, alpha-subunit, calculation from nucleotide sequence); Propionibacterium freudenreichii subsp. shermanii [Marsh 1989]

pH optimum:
- 6.5-8; Homo sapiens [Fenton 1982]
- 7; Ovis aries, Sinorhizobium meliloti, Euglena gracilis [Retey 1982, Miyamoto 2003, Miyamoto 2010]
- 7-9; Homo sapiens [Kolhouse 1988]
- 7.4; Propionibacterium freudenreichii subsp. shermanii [Retey 1982]
- 7.5; Saccharopolyspora erythraea [Hunaiti 1984]
- 7.5 (assay at); Homo sapiens, Pyrococcus horikoshii [Gotoh 2015, Takahashi-Iniguez 2017, Yabuta 2015]
- 8.5 (assay at); Homo sapiens [Makins 2013]

pH range:
- 6.5-8 (active over this pH-range); Propionibacterium freudenreichii subsp. shermanii [Murthy 1977]

Temperature optimum:
- 20 °C (assay at); Homo sapiens [Takahashi-Iniguez 2017]
- 25 °C (assay at); Homo sapiens [Makins 2013]
- 35 °C; Euglena gracilis [Miyamoto 2010]
- 37 °C; Sinorhizobium meliloti [Miyamoto 2003]
- 37 °C (assay at); Homo sapiens [Gotoh 2015]
- 37 °C (assay at, succinyl-CoA is degraded above 50°C); Pyrococcus horikoshii [Yabuta 2015]
- 75 °C (assay at); Metallosphaera sedula [Han 2012]

Thermal stability:
- 25-50 °C (the enzyme, when incubated at various temperatures for 10 min at pH 7.0, is stable up to 25°C, and complete loss of activity is observed at 50°C); Euglena gracilis [Miyamoto 2010]
- 50 °C (15 min, stable below); Homo sapiens [Fenton 1982]
- 55 °C (t1/2: 3 min); Homo sapiens [Fenton 1982]

Stability:
- repeated freezing and thawing results in a gradual loss of activity; Homo sapiens [Fenton 1982]

Storage:
- -10°C, 50 mM Tris/HCl buffer, pH 8.0, 1 mM dithiothreitol, about 20-30% loss of activity after 2 days; Saccharopolyspora erythraea [Hunaiti 1984]
- -10°C, enzyme from strain 52 W is quite stable, the enzyme from strain St 33 is much less so; Propionibacterium freudenreichii subsp. shermanii [Retey 1982]
- -10°C, stable for at least 3 months; Propionibacterium freudenreichii subsp. shermanii [Murthy 1977]
- -20°C, 1.5 mg protein /ml in 50 mM potassium phosphate, pH 7.4, stable for at least 6 months; Homo sapiens [Fenton 1982]

Crystal structure:
- crystal structure at 2 A resolution of methylmalonyl-CoA mutase in complex with coenzyme B12 and with the partial substrate desulfoCoA; Propionibacterium freudenreichii subsp. shermanii [Mancia 1996]
- determination of the structure of substrate-free methylmalonyl-CoA mutase is initiated to provide further insight into the mechanism of radical formation; Propionibacterium freudenreichii subsp. shermanii [Mancia F.; Evans 1998]
- enzyme in the apo, holo, and substrate-bound ternary forms, sitting drop vapor diffusion method, using 1.6 M Na/K-phosphate, 0.1 M HEPES pH 7.5 (apo form), or 30% (w/v) PEG3350, 0.1 M Bis-Tris pH 5.5, 0.3 M (NH4)2SO4 (holo form), or 20% (w/v) PEG3350, 0.1 M Bis-Tris pH 5.5, 0.1 M (NH4)2SO4 (ternary form); Homo sapiens [Froese 2010]
- hanging drop method; Propionibacterium freudenreichii subsp. shermanii [Thoma 2000]
- of the enzymatically inactive inhibitor-protein complex with hydroxycob(III)alamin; Propionibacterium freudenreichii subsp. shermanii [Zagalak 1974]
- vapour diffusion at 23°C; Propionibacterium freudenreichii subsp. shermanii [Mancia F.; Evans 1998]
- vapour diffusion at 23°C, in the presence of succinyl-CoA, 3-carboxylpropyl-CoA or (2R)-carboxylpropyl-CoA; Propionibacterium freudenreichii subsp. shermanii [Mancia 1999]

Cloning:
- expressed in Escherichia coli BL21 (DE3) cells and COS-7 cells; Rattus norvegicus [Nakao 2009]
- expressed in Escherichia coli BL21(DE3) cells; Homo sapiens [Takahashi-Iniguez 2011]
- expressed in Escherichia coli BL21(DE3)R3-Rosetta cells; Homo sapiens [Froese 2010]
- expression in COS cells; Mus musculus [Wilkemeyer 1990]
- expression in Escherichia coli; Propionibacterium freudenreichii subsp. shermanii, Methylorubrum extorquens, Paraburkholderia fungorum, Metallosphaera sedula [McKie 1990, Marsh 1989, Chowdhury 1999, Mancia 1999, Chowdhury 2000, Thoma 2000, Chowdhury 2001, Korotkova 2004, Vlasie 2004, Padovani 2006a, Han 2012]
- expression of His-tagged wild-type and mutant enzymes in Escherichia coli strain Rosetta(DE3)pLysS cells; Homo sapiens [Makins 2013]
- expression of the enzyme gene carrying a stop-codon mutation in mouse primary fibroblast cell lines, effects of gentamicin and PTC124 for stop-codon read-through potential, overview. Without treatment the cells contain 19% of the normal levels of methylmalonyl-CoA mutase enzyme activity which increases to 32% with treatment, suggesting a functional improvement. Treatment with PTC124 increases the amount of human methylmalonyl-CoA mutase gene mRNA by 1.6fold; Homo sapiens [Buck 2012]
- functional transgenic enzyme expression in enzyme-deficient Mus musculus using a AAV8-CBA-MUT vector; Homo sapiens [Chandler 2012]
- gene mmcm-1, quantitative real-time PCR analysis; Caenorhabditis elegans [Bito 2014]
- genes PH1306 and PH0275 encode the large and small subunits, respectively, the genes encoding the large subunit of MCM are located away from those encoding the small subunit, recombinant expression in Escherichia coli strain 215, recombinant expression of N-terminally His6-tagged wild-type and mutant enzymes in Escherichia coli strain BL21 Star (DE3) pLysS; Pyrococcus horikoshii [Yabuta 2015]
- mutant enzymes G94V, Y231N, R369H, G623R, H678R and G717V from patients suffering from the mut-form of methylmalonic acidemia, expression in Escherichia coli; Homo sapiens [Janata 1997]
- overexpression in Escherichia coli; Propionibacterium freudenreichii subsp. shermanii [Mancia F.; Evans 1998]

Purification:
- affinity chromatography; Propionibacterium freudenreichii subsp. shermanii [Murthy 1977]
- ammonium sulfate precipitation, TSKgel phenyl-Toyopearl column chromatography, TSKgel QAE-Toyopearl column chromatography, Bio-Scale CHT2-1 column chromatography, UNO Q-1 column chromatography, and Superdex 200 gel filtration; Euglena gracilis [Miyamoto 2010]
- expressed in Saccharomyces cerevisiae; Homo sapiens [Taoka 1994]
- IMAC column chromatography; Homo sapiens [Takahashi-Iniguez 2011]
- Ni-NTA agarose resin chromatography; Rattus norvegicus [Nakao 2009]
- Ni-NTA column chromatography, Resource Q column chromatography, and Superdex 200 gel filtration; Homo sapiens [Froese 2010]
- nickel affinity chromatography; Escherichia coli [Froese 2009]
- partial; Saccharopolyspora erythraea [Hunaiti 1984]
- recombinant enzyme; Propionibacterium freudenreichii subsp. shermanii [McKie 1990]
- recombinant His-tagged wild-type and mutant enzymes from Escherichia coli strain Rosetta(DE3)pLysS cells by nickel affinity and anion exchange chromatography; Homo sapiens [Makins 2013]
- recombinant His6-tagged wild-type and N-terminal deletion mutant of PH1306 from Escherichia coli strain BL21 Star (DE3) pLysS inclusion bodies by heat treatment at 95°C for 5 min, nickel affinity chromatography, ammonium sulfate fractionation, hydrophobic interaction chromatography, anion exchange chromatography, and gel filtration. rPH0275 is produced in the soluble fraction with high efficiency and purified to homogeneity by nickel affinity chromatography. To obtain substantial quantities of soluble rPH1306, the soluble mutant rPH1306DELTAN is used; Pyrococcus horikoshii [Yabuta 2015]
- to homogeneity; Sinorhizobium meliloti [Miyamoto 2003]

Application:
- analysis (establishment of a method to measure the concentration of succinyl-CoA with UPLC-MS/MS after enzyme reaction using peripheral lymphocytes, and investigation of the MCM enzyme activity of patients with methylmalonic acidemia); Homo sapiens [Gotoh 2015]
- analysis (method for separation of methylmalonyl-CoA and succinyl-CoA by capillary electrophoresis suitable for evaluation of total and holo-enzyme activity in biological matrices. Application of method for the differential diagnosis of methylmalonic acidemia, in relation to protein or coenzyme defects); Homo sapiens, Rattus norvegicus [Carlucci 2007]
- medicine (lentiviral delivery of enzyme gene into fibroblasts derived from a patient with mut0 class methylmalonic acidemia can partially restore propionate flux); Caenorhabditis elegans [Chandler 2006]
- medicine (method for separation of methylmalonyl-CoA and succinyl-CoA by capillary electrophoresis suitable for evaluation of total and holo-enzyme activity in biological matrices. Application of method for the differential diagnosis of methylmalonic acidemia, in relation to protein or coenzyme defects); Homo sapiens, Rattus norvegicus [Carlucci 2007]

Names used:
- cobalamin-dependent methylmalonyl-CoA mutase; Caenorhabditis elegans [Bito 2014]
- hMCM; Homo sapiens [Takahashi-Iniguez 2017]
- L-methylmalonyl-co-enzyme-A mutase; Rattus norvegicus [Nakao 2009]
- L-methylmalonyl-CoA mutase; Rattus norvegicus [Nakao 2009]
- MCM; Sinorhizobium meliloti, Thermobifida fusca, Halalkalibacterium halodurans, Geobacter metallireducens, Cupriavidus metallidurans, Leptospira interrogans serovar lai str. 56601, Propionibacterium freudenreichii subsp. shermanii, Methylorubrum extorquens, Paraburkholderia fungorum, Ralstonia solanacearum, Homo sapiens, Sus scrofa, Rattus norvegicus, Mycobacterium tuberculosis, Escherichia coli, Euglena gracilis, Streptomyces clavuligerus, Metallosphaera sedula, Bos taurus, Pyrococcus horikoshii [Miyamoto 2003, Korotkova 2004, Vlasie 2004, Deodato 2006, Naranjo 2008, Nakao 2009, Savvi 2008, Froese 2009, Bandarian 2008, Miyamoto 2010, Mo 2009, Ballhausen 2009, Takahashi-Iniguez 2011, Froese 2010, de la Fuente 2011, Han 2012, Makins 2013, Ouattara 2013, Gotoh 2015, Yabuta 2015]
- mcmB; Methylorubrum extorquens [Korotkova 2004]
- Methylmalonyl coenzyme A mutase; Corynebacterium glutamicum, Homo sapiens [Botella 2009, Gotoh 2015]
- methylmalonyl-CoA mutase; Propionibacterium freudenreichii subsp. shermanii, Sinorhizobium meliloti, Thermobifida fusca, Halalkalibacterium halodurans, Geobacter metallireducens, Cupriavidus metallidurans, Leptospira interrogans serovar lai str. 56601, Methylorubrum extorquens, Paraburkholderia fungorum, Ralstonia solanacearum [Mancia F.; Evans 1998, Miyamoto 2003, Chowdhury 1999, Mancia 1999, Chowdhury 2000, Thoma 2000, Chowdhury 2001, Vlasie 2002, Korotkova 2004]
- mitochondrial methylmalonyl-CoA mutase; Homo sapiens [Takahashi-Iniguez 2017]
- mmcm-1; Caenorhabditis elegans [Chandler 2006, Bito 2014]
- Msed_0638 (locus name, catalytic subunit of methylmalonyl-CoA mutase); Metallosphaera sedula [Han 2012]
- Msed_2055 (locus name, coenzyme B12-binding subunit of methylmalonyl-CoA mutase); Metallosphaera sedula [Han 2012]
- MuT; Homo sapiens [Froese 2010, Buck 2012, Chandler 2012]
- Sbm; Escherichia coli [Froese 2009, Zhang 2010]
- sleeping beauty mutase; Escherichia coli [Froese 2009]

References:
[Wilkemeyer 1990] Wilkemeyer, M.F.; Crane, A.M.; Ledley, F.D. Primary structure and activity of mouse methylmalonyl-CoA mutase (1990), Biochem. J., 271, 449-455.
[Zagalak 1974] Zagalak, B.; Retey, J.; Sund, H.; Zagalak, B.; Retey, J.; Sund, H. Studies on methylmalonyl-CoA mutase from Propionibacterium shermanii (1974), Eur. J. Biochem., 44, 529-535.
[Kolhouse 1977] Kolhouse, J.F.; Allen, R.H. Recognition of two intracellular cobalamin binding proteins and their identification as methylmalonyl-CoA mutase and methionine synthetase (1977), Proc. Natl. Acad. Sci. USA, 74, 921-925.
[Murthy 1977] Murthy, V.V.; Jones, E.; Cole, T.W.; Johnson, J. Purification of methylmalonyl-CoA mutase from Propionibacterium shermanii using affinity chromatography (1977), Biochim. Biophys. Acta, 483, 487-491.
[Kolhouse 1980] Kolhouse, J.F.; Utley, C.; Allen, R.H. Isolation and characterization of methylmalonyl-CoA mutase from human placenta (1980), J. Biol. Chem., 255, 2708-2712.
[Retey 1982] Retey, J. Methylmalonyl-CoA mutase (1982), B12 (Dolphin, D. ed. ) Wiley, New York, 2, 357-379.
[Fenton 1982] Fenton, W.A.; Hack, A.M.; Willard, H.F.; Gertler, A.; Rosenberg, L.E. Purification and properties of methylmalonyl coenzyme A mutase from human liver (1982), Arch. Biochem. Biophys., 214, 815-823.
[Hunaiti 1984] Hunaiti, A.A.; Kolattukudy, P.E. Source of methylmalonyl-coenzyme A for erythromycin synthesis: methylmalonyl-coenzyme A mutase from Streptomyces erythreus (1984), Antimicrob. Agents Chemother., 25, 173-178.
[Francalanci 1986] Francalanci, F.; Davis, N.K.; Fuller, J.Q.; Murfitt, D.; Leadlay, P.F. The subunit structure of methylmalonyl-CoA mutase from Propionibacterium shermanii (1986), Biochem. J., 236, 489-494.
[Kolhouse 1988] Kolhouse, J.F.; Stabler, S.P.; Allen, R.H. L-Methylmalonyl-CoA mutase from human placenta (1988), Methods Enzymol., 166, 407-414.
[McKie 1990] McKie, N.; Keep, N.H.; Patchett, M.L.; Leadlay, P.F. Adenosylcobalamin-dependent methylmalonyl-CoA mutase from Propionibacterium shermanii (1990), Biochem. J., 269, 293-298.
[Mancia 1996] Mancia, F.; Keep, N.H.; Nakagawa, A.; Leadlay, P.F.; McSweeney, S.; Rasmussen, B.; Bösecke, P.; Diat, O.; Evans, P.R. How coenzyme B12 radicals are generated: the crystal structure of methylmalonyl-coenzyme A mutase at 2 A resolution (1996), Structure, 4, 339-350.
[Marsh 1989] Marsh, E.N.; McKie, N.; Davis, N.K.; Leadlay, P.F. Cloning and structural characterization of the genes coding for adenosylcobalamin-dependent methylmalonyl-CoA mutase from Propionibacterium shermanii (1989), Biochem. J., 260, 345-352.
[Taoka 1994] Taoka, S.; Padmakumar, R.; Lai, M.; Liu, H.; Banerjee, R. Inhibition of the human methylmalonyl-CoA mutase by various CoA-esters (1994), J. Biol. Chem., 269, 31630-31634.
[Mancia F.; Evans 1998] Mancia F.; Evans, P.R. Conformational changes on substrate binding to methylmalonyl CoA mutase and new insights into the free radical mechanism (1998), Structure, 6, 711-720.
[Janata 1997] Janata, J.; Kogekar, N.; Fenton, W.A. Expression and kinetic characterization of methylmalonyl-CoA mutase from patients with the mut-phenotype: evidence for naturally occuring interallelic complementation (1997), Hum. Mol. Genet., 6, 1457-1464.
[Miyamoto 2003] Miyamoto, E.; Watanabe, F.; Charles, T.C.; Yamaji, R.; Inui, H.; Nakano, Y. Purification and characterization of homodimeric methylmalonyl-CoA mutase from Sinorhizobium meliloti (2003), Arch. Microbiol., 180, 151-154.
[Chowdhury 1999] Chowdhury, S.; Banerjee, R. Role of the dimethylbenzimidazole tail in the reaction catalyzed by coenzyme B12-dependent methylmalonyl-CoA mutase (1999), Biochemistry, 38, 15287-15294.
[Mancia 1999] Mancia, F.; Smith, G.A.; Evans, P.R. Crystal structure of substrate complexes of methylmalonyl-CoA mutase (1999), Biochemistry, 38, 7999-8005.
[Chowdhury 2000] Chowdhury, S.; Banerjee, R. Thermodynamic and kinetic characterization of Co-C bond homolysis catalyzed by coenzyme B(12)-dependent methylmalonyl-CoA mutase (2000), Biochemistry, 39, 7998-8006.
[Thoma 2000] Thoma, N.H.; Evans, P.R.; Leadlay, P.F. Protection of radical intermediates at the active site of adenosylcobalamin-dependent methylmalonyl-CoA mutase (2000), Biochemistry, 39, 9213-9221.
[Chowdhury 2001] Chowdhury, S.; Thomas, M.G.; Escalante-Semerena, J.C.; Banerjee, R. The coenzyme b12 analog 5'-deoxyadenosylcobinamide-gdp supports catalysis by methylmalonyl-coa mutase in the absence of trans-ligand coordination (2001), J. Biol. Chem., 276, 1015-1019.
[Vlasie 2002] Vlasie, M.; Chowdhury, S.; Banerjee, R. Importance of the histidine ligand to coenzyme B12 in the reaction catalyzed by methylmalonyl-CoA mutase (2002), J. Biol. Chem., 277, 18523-18527.
[Korotkova 2004] Korotkova, N.; Lidstrom, M.E. MeaB is a component of the methylmalonyl-CoA mutase complex required for protection of the enzyme from inactivation (2004), J. Biol. Chem., 279, 13652-13658.
[Vlasie 2004] Vlasie, M.D.; Banerjee, R. When a spectator turns killer: suicidal electron transfer from cobalamin in methylmalonyl-CoA mutase (2004), Biochemistry, 43, 8410-8417.
[Chandler 2006] Chandler, R.J.; Aswani, V.; Tsai, M.S.; Falk, M.; Wehrli, N.; Stabler, S.; Allen, R.; Sedensky, M.; Kazazian, H.H.; Venditti, C.P. Propionyl-CoA and adenosylcobalamin metabolism in Caenorhabditis elegans: evidence for a role of methylmalonyl-CoA epimerase in intermediary metabolism (2006), Mol. Genet. Metab., 89, 64-73.
[Deodato 2006] Deodato, F.; Boenzi, S.; Santorelli, F.M.; Dionisi-Vici, C. Methylmalonic and propionic aciduria (2006), Am. J. Med. Genet. C Semin. Med. Genet., 142C, 104-112.
[Padovani 2006a] Padovani, D.; Banerjee, R. Alternative pathways for radical dissipation in an active site mutant of B12-dependent methylmalonyl-CoA mutase (2006), Biochemistry, 45, 2951-2959.
[Padovani 2006b] Padovani, D.; Banerjee, R. Assembly and protection of the radical enzyme, methylmalonyl-CoA mutase, by its chaperone (2006), Biochemistry, 45, 9300-9306.
[Carlucci 2007] Carlucci, F.; Rosi, F.; Tommassini, V.; Tabucchi, A. CE assay of methylmalonyl-coenzyme-A mutase activity (2007), Electrophoresis, 28, 1921-1925.
[Padovani 2006c] Padovani, D.; Labunska, T.; Banerjee, R. Energetics of interaction between the G-protein chaperone, MeaB, and B12-dependent methylmalonyl-CoA mutase (2006), J. Biol. Chem., 281, 17838-17844.
[Naranjo 2008] Naranjo, V.; Acevedo-Whitehouse, K.; Vicente, J.; Gortazar, C.; de la Fuente, J. Influence of methylmalonyl-CoA mutase alleles on resistance to bovine tuberculosis in the European wild boar (Sus scrofa) (2008), Anim. Genet., 39, 316-320.
[Nakao 2009] Nakao, M.; Hironaka, S.; Harada, N.; Adachi, T.; Bito, T.; Yabuta, Y.; Watanabe, F.; Miura, T.; Yamaji, R.; Inui, H.; Nakano, Y. Cobalamin deficiency results in an abnormal increase in l-methylmalonyl-co-enzyme-A mutase expression in rat liver and COS-7 cells (2009), Br. J. Nutr., 101, 492-498.
[Savvi 2008] Savvi, S.; Warner, D.F.; Kana, B.D.; McKinney, J.D.; Mizrahi, V.; Dawes, S.S. Functional characterization of a vitamin B12-dependent methylmalonyl pathway in Mycobacterium tuberculosis: implications for propionate metabolism during growth on fatty acids (2008), J. Bacteriol., 190, 3886-3895.
[Froese 2009] Froese, D.S.; Dobson, C.M.; White, A.P.; Wu, X.; Padovani, D.; Banerjee, R.; Haller, T.; Gerlt, J.A.; Surette, M.G.; Gravel, R.A. Sleeping beauty mutase (sbm) is expressed and interacts with ygfd in Escherichia coli (2009), Microbiol. Res., 164, 1-8.
[Bandarian 2008] Bandarian, V. Delivery of tailor-made cobalamin to methylmalonyl-CoA mutase (2008), Nat. Chem. Biol., 4, 158-159.
[Miyamoto 2010] Miyamoto, E.; Tanioka, Y.; Nishizawa-Yokoi, A.; Yabuta, Y.; Ohnishi, K.; Misono, H.; Shigeoka, S.; Nakano, Y.; Watanabe, F. Characterization of methylmalonyl-CoA mutase involved in the propionate photoassimilation of Euglena gracilis Z (2010), Arch. Microbiol., 192, 437-446.
[Zhang 2010] Zhang, H.; Boghigian, B.A.; Pfeifer, B.A. Investigating the role of native propionyl-CoA and methylmalonyl-CoA metabolism on heterologous polyketide production in Escherichia coli (2010), Biotechnol. Bioeng., 105, 567-573.
[Botella 2009] Botella, L.; Lindley, N.D.; Eggeling, L. Formation and metabolism of methylmalonyl coenzyme A in Corynebacterium glutamicum (2009), J. Bacteriol., 191, 2899-2901.
[Mo 2009] Mo, S.; Ban, Y.H.; Park, J.W.; Yoo, Y.J.; Yoon, Y.J. Enhanced FK506 production in Streptomyces clavuligerus CKD1119 by engineering the supply of methylmalonyl-CoA precursor (2009), J. Ind. Microbiol. Biotechnol., 36, 1473-1482.
[Ballhausen 2009] Ballhausen, D.; Mittaz, L.; Boulat, O.; Bonafe, L.; Braissant, O. Evidence for catabolic pathway of propionate metabolism in CNS: expression pattern of methylmalonyl-CoA mutase and propionyl-CoA carboxylase alpha-subunit in developing and adult rat brain (2009), Neuroscience, 164, 578-587.
[Takahashi-Iniguez 2011] Takahashi-Iniguez, T.; Garcia-Arellano, H.; Trujillo-Roldan, M.A.; Flores, M.E. Protection and reactivation of human methylmalonyl-CoA mutase by MMAA protein (2011), Biochem. Biophys. Res. Commun., 404, 443-447.
[Froese 2010] Froese, D.S.; Kochan, G.; Muniz, J.R.; Wu, X.; Gileadi, C.; Ugochukwu, E.; Krysztofinska, E.; Gravel, R.A.; Oppermann, U.; Yue, W.W. Structures of the human GTPase MMAA and vitamin B12-dependent methylmalonyl-CoA mutase and insight into their complex formation (2010), J. Biol. Chem., 285, 38204-38213.
[de la Fuente 2011] de la Fuente, J.; Gortazar, C.; Vicente, J.; Villar, M. Host expression of methylmalonyl-CoA mutase and tuberculosis: a missing link? (2011), Med. Hypotheses, 76, 361-364.
[Han 2012] Han, Y.; Hawkins, A.S.; Adams, M.W.; Kelly, R.M. Epimerase (Msed_0639) and mutase (Msed_0638 and Msed_2055) convert (S)-methylmalonyl-coenzyme A (CoA) to succinyl-CoA in the Metallosphaera sedula 3-hydroxypropionate/4-hydroxybutyrate cycle (2012), Appl. Environ. Microbiol., 78, 6194-6202.
[Buck 2012] Buck, N.E.; Wood, L.R.; Hamilton, N.J.; Bennett, M.J.; Peters, H.L. Treatment of a methylmalonyl-CoA mutase stopcodon mutation (2012), Biochem. Biophys. Res. Commun., 427, 753-757.
[Makins 2013] Makins, C.; Pickering, A.V.; Mariani, C.; Wolthers, K.R. Mutagenesis of a conserved glutamate reveals the contribution of electrostatic energy to adenosylcobalamin co-C bond homolysis in ornithine 4,5-aminomutase and methylmalonyl-CoA mutase (2013), Biochemistry, 52, 878-888.
[Ouattara 2013] Ouattara, B.; Duplessis, M.; Girard, C.L. Optimization and validation of a reversed-phase high performance liquid chromatography method for the measurement of bovine liver methylmalonyl-coenzyme a mutase activity (2013), BMC Biochem., 14, 25.
[Chandler 2012] Chandler, R.J.; Venditti, C.P. Pre-clinical efficacy and dosing of an AAV8 vector expressing human methylmalonyl-CoA mutase in a murine model of methylmalonic acidemia (MMA) (2012), Mol. Genet. Metab., 107, 617-619.
[Gotoh 2015] Gotoh, K.; Nakajima, Y.; Tajima, G.; Hotta, Y.; Kataoka, T.; Kawade, Y.; Sugiyama, N.; Ito, T.; Kimura, K.; Maeda, Y. Assay for methylmalonyl coenzyme A mutase activity based on determination of succinyl coenzyme A by ultrahigh-performance liquid chromatography tandem mass spectrometry (2015), Anal. Bioanal. Chem., 407, 5281-5286 .
[Takahashi-Iniguez 2017] Takahashi-Iniguez, T.; Gonzalez-Noriega, A.; Michalak, C.; Flores, M.E. Human MMAA induces the release of inactive cofactor and restores methylmalonyl-CoA mutase activity through their complex formation (2017), Biochimie, 142, 191-196 .
[Yabuta 2015] Yabuta, Y.; Kamei, Y.; Bito, T.; Arima, J.; Yoneda, K.; Sakuraba, H.; Ohshima, T.; Nakano, Y.; Watanabe, F. Functional and structural characteristics of methylmalonyl-CoA mutase from Pyrococcus horikoshii (2015), Biosci. Biotechnol. Biochem., 79, 710-717 .
[Bito 2014] Bito, T.; Yabuta, Y.; Ichiyanagi, T.; Kawano, T.; Watanabe, F. A dodecylamine derivative of cyanocobalamin potently inhibits the activities of cobalamin-dependent methylmalonyl-CoA mutase and methionine synthase of Caenorhabditis elegans (2014), FEBS open bio, 4, 722-729 .